CLCA1: pathway-derived functional interactions
Reactome functional interaction network. Organism: Homo sapiens.

CLCA1 acts on [activation] ANO1, ANO10, ANO2, ANO3, ANO4, ANO5, ANO6, ANO7, ANO8, ANO9, BEST1, TTYH3.